Relations of Homo sapiens CYP1A2 in KEGG, through Pathway Commons
These relations were computed from reaction records, so a cited paper may support only one of the underlying steps.

CYP1A2 catalyses a step that follows the step catalysed by DDO; SUOX.
CYP1A2 catalyses a step that precedes the step catalysed by GPX6.